MNXR110734: 1-nitronaphthalene,NADPH:oxygen oxidoreductase (RH-hydroxylating or -epoxidizing)

Reaction: H(+) + 1-nitronaphthalene + O2 + NADPH = 1-Nitronaphthalene-5,6-oxide + NADP(+) + H2O
Mass and charge balanced.
Compounds:
- H(+) (MNXM1; mnx:PROTON), H, charge 1, SMILES [H+]
- 1-nitronaphthalene (MNXM5417; chebi:34104), C10H7NO2, charge 0, SMILES O=[N+]([O-])C1=CC=CC2=CC=CC=C21
- O2 (MNXM735438; chebi:15379), O2, charge 0, SMILES O=O
- NADPH (MNXM738702; chebi:57783), C21H26N7O17P3, charge -4, SMILES NC(=O)C1=CN([C@@H]2O[C@H](COP(=O)([O-])OP(=O)([O-])OC[C@H]3O[C@@H](N4C=NC5=C4N=CN=C5N)[C@H](OP(=O)([O-])[O-])[C@@H]3O)[C@@H](O)[C@H]2O)C=CC1
- 1-Nitronaphthalene-5,6-oxide (MNXM4239; chebi:34105), C10H7NO3, charge 0, SMILES O=[N+]([O-])C1=CC=CC2=C1C=CC1OC21
- NADP(+) (MNXM5; chebi:58349), C21H25N7O17P3, charge -3, SMILES NC(=O)C1=CC=C[N+]([C@@H]2O[C@H](COP(=O)([O-])OP(=O)([O-])OC[C@H]3O[C@@H](N4C=NC5=C4N=CN=C5N)[C@H](OP(=O)([O-])[O-])[C@@H]3O)[C@@H](O)[C@H]2O)=C1
- H2O (WATER; mnx:WATER), H2O, charge 0, SMILES [H]O[H]
EC numbers: 1.14.14.-; 1.14.14.1 (unspecific monooxygenase)

The same reaction in each source database:
- KEGG R07022 (1-nitronaphthalene,NADPH:oxygen oxidoreductase (RH-hydroxylating or -epoxidizing)): 1-Nitronaphthalene + NADPH + Oxygen + H+ <=> 1-Nitronaphthalene-5,6-oxide + NADP+ + H2O
- ModelSEED rxn04829 (1-nitronaphthalene, NADPH:oxygen oxidoreductase (RH-hydroxylating or -epoxidizing); -epoxidizing); 1-Nitronaphthalene, NADPH:oxygen oxidoreductase (RH-hydroxylating or; R07022): NADPH + O2 + H+ + 1-Nitronaphthalene = H2O + NADP + 1-Nitronaphthalene-5,6-oxide
- VMH HMR_7078: O2 + 2 h + Nicotinamide adenine dinucleotide phosphate - reduced + 1-nitronaphthalene => Water + Nicotinamide adenine dinucleotide phosphate + 1-Nitronaphthalene-5,6-Oxide
